SHC3: pathway-derived functional interactions
Reactome functional interaction network. Organism: Homo sapiens.

- SHC3 acts on [catalysis] AKT1, AKT2, AKT3, HRAS, KRAS, NRAS, PRKCE, PRKCG, PRKCI, PRKCQ, PRKD1, PRKD2, PRKD3.
- SHC3 inhibits (-) [inhibition] SPRY2.
- SHC3 is acted on by [activation, same complex, shared input] NGF, NTRK1.
- SHC3 is acted on by [activation] BDNF, NTRK2.
- SHC3 is functionally linked, without direction, to [same complex, shared input] ARTN, ERBB2, ERBB4, FGFR1, FGFR2, FGFR3, FGFR4, FRS2, GAB1, GAB2, GAB3, GDNF, GFRA1, GFRA2, GFRA3, GFRA4, GRB2, NRTN, PIK3CB, PLCG1, PSPN, RASA1, RASAL2, RET, SOS1, SOS2, STAT1, STAT4, STAT5A, STAT5B, STAT6.